Regulator: BCL7C
Type: protein
Organism: Homo sapiens
Identifier: Q8WUZ0
Protein name: B-cell CLL/lymphoma 7 protein family member C

Targets:
1. BCL7C is a component of Embryonic stem cell-specific SWI/SNF (complex). PMID 19279220
2. BCL7C is a component of GBAF (complex). PMID 30397315